RHEA:13893: bis(5'-adenosyl)-triphosphatase

Enzyme classification: EC 3.6.1.29, bis(5'-adenosyl)-triphosphatase
Equation: P(1),P(3)-bis(5'-adenosyl) triphosphate + H2O = AMP + ADP + 2 H(+)
Left side:
- P(1),P(3)-bis(5'-adenosyl) triphosphate [P1,P3-bis(5'-adenosyl) triphosphate(3−)]: CHEBI:58529; formula C20H24N10O16P3, charge -3; SMILES Nc1ncnc2c1ncn2[C@@H]1O[C@H](COP(=O)([O-])OP(=O)([O-])OP(=O)([O-])OC[C@H]2O[C@@H](n3cnc4c(N)ncnc43)[C@H](O)[C@@H]2O)[C@@H](O)[C@H]1O
- H2O [water]: CHEBI:15377; formula H2O, charge 0; SMILES O
Right side:
- AMP [adenosine 5'-monophosphate(2−)]: CHEBI:456215; formula C10H12N5O7P, charge -2; SMILES Nc1ncnc2c1ncn2[C@@H]1O[C@H](COP(=O)([O-])[O-])[C@@H](O)[C@H]1O
- ADP [ADP(3−)]: CHEBI:456216; formula C10H12N5O10P2, charge -3; SMILES Nc1ncnc2c1ncn2[C@@H]1O[C@H](COP(=O)([O-])OP(=O)([O-])[O-])[C@@H](O)[C@H]1O
- 2 x H(+) [hydron]: CHEBI:15378; formula H, charge 1; SMILES [H+]
Reaction SMILES (left to right): NC1=NC=NC2=C1/N=C\N2[C@@H]1O[C@H](COP(=O)([O-])OP(=O)([O-])OP(=O)([O-])OC[C@H]2O[C@@H](N3/C=N\C4=C3N=CN=C4N)[C@H](O)[C@@H]2O)[C@@H](O)[C@H]1O.[H]O[H]>>NC1=NC=NC2=C1N=CN2[C@@H]1O[C@H](COP(=O)([O-])[O-])[C@@H](O)[C@H]1O.NC1=NC=NC2=C1N=CN2[C@@H]1O[C@H](COP(=O)([O-])OP(=O)([O-])[O-])[C@@H](O)[C@H]1O.[H+].[H+]
Status: approved, chemically balanced.
Gene Ontology function: GO:0047710 bis(5'-adenosyl)-triphosphatase activity
Cross-references: EcoCyc BIS5-ADENOSYL-TRIPHOSPHATASE-RXN; MetaCyc BIS5-ADENOSYL-TRIPHOSPHATASE-RXN; M-CSA M0101; KEGG R00187

Enzymes curated in Swiss-Prot (26 proteins, 18 organisms):
- Arabidopsis thaliana (Mouse-ear cress): FHIT, Bifunctional bis(5'-adenosyl)-triphosphatase/adenylylsulfatase FHIT (F4KEV7; experimental; PMID:18694747)
- Caenorhabditis elegans: nft-1, Nitrilase and fragile histidine triad fusion protein NitFhit (O76463; experimental; PMID:10959838)
- Drosophila melanogaster (Fruit fly): NitFhit, Nitrilase and fragile histidine triad fusion protein NitFhit (O76464; experimental; PMID:9671749)
- Homo sapiens (Human): ENPP3, Ectonucleotide pyrophosphatase/phosphodiesterase family member 3 (O14638; physiological direction left-to-right; experimental; PMID:12846830); FHIT, Bis(5'-adenosyl)-triphosphatase (P49789; experimental; PMID:12574506, PMID:15182206, PMID:8794732, PMID:9323207, PMID:9543008, PMID:9576908); ENPP4, Bis(5'-adenosyl)-triphosphatase ENPP4 (Q9Y6X5; experimental; PMID:22995898, PMID:24338010)
- Bos taurus (Bovine): ENPP4, Bis(5'-adenosyl)-triphosphatase ENPP4 (A2VDP5); ENPP3, Ectonucleotide pyrophosphatase/phosphodiesterase family member 3 (P15396; physiological direction left-to-right; by similarity); FHIT, Bis(5'-adenosyl)-triphosphatase (Q1KZG4; by similarity)
- Danio rerio (Zebrafish) (Brachydanio rerio): enpp4, Bis(5'-adenosyl)-triphosphatase enpp4 (Q566N0)
- Dictyostelium discoideum (Social amoeba): fhit, Bis(5'-adenosyl)-triphosphatase (Q86KK2)
- Mus musculus (Mouse): Fhit, Bis(5'-adenosyl)-triphosphatase (O89106; by similarity); Enpp3, Ectonucleotide pyrophosphatase/phosphodiesterase family member 3 (Q6DYE8; physiological direction left-to-right; by similarity); Enpp4, Bis(5'-adenosyl)-triphosphatase enpp4 (Q8BTJ4)
- Pongo abelii (Sumatran orangutan) (Pongo pygmaeus abelii): ENPP3, Ectonucleotide pyrophosphatase/phosphodiesterase family member 3 (Q5R5M5; physiological direction left-to-right; by similarity); ENPP4, Bis(5'-adenosyl)-triphosphatase ENPP4 (Q5RAC0)
- Rattus norvegicus (Rat): Enpp3, Ectonucleotide pyrophosphatase/phosphodiesterase family member 3 (P97675; physiological direction left-to-right; by similarity); Fhit, Bis(5'-adenosyl)-triphosphatase (Q9JIX3; by similarity)
- Saccharomyces cerevisiae (strain ATCC 204508 / S288c) (Baker's yeast): HNT2, Bis(5'-adenosyl)-triphosphatase (P49775)
- Saccharomyces cerevisiae (strain AWRI1631) (Baker's yeast): HNT2, Bis(5'-adenosyl)-triphosphatase (B5VGI4)
- Saccharomyces cerevisiae (strain JAY291) (Baker's yeast): HNT2, Bis(5'-adenosyl)-triphosphatase (C7GQV5)
- Saccharomyces cerevisiae (strain Lalvin EC1118 / Prise de mousse) (Baker's yeast): HNT2, Bis(5'-adenosyl)-triphosphatase (C8Z5L6)
- Saccharomyces cerevisiae (strain RM11-1a) (Baker's yeast): HNT2, Bis(5'-adenosyl)-triphosphatase (B3LFZ1)
- Saccharomyces cerevisiae (strain YJM789) (Baker's yeast): HNT2, Bis(5'-adenosyl)-triphosphatase (A6ZYQ3)
- Xenopus laevis (African clawed frog): enpp4, Bis(5'-adenosyl)-triphosphatase enpp4 (Q6AX80)
- Xenopus tropicalis (Western clawed frog) (Silurana tropicalis): enpp4, Bis(5'-adenosyl)-triphosphatase enpp4 (Q0VA77)

Literature: PMID:22995898, PMID:10959838, PMID:12790796, PMID:9576908, PMID:9671749, PMID:28755312, PMID:24338010, PMID:12574506, PMID:15182206, PMID:9323207, PMID:8794732
